Kinetic measurements of one enzymatic reaction
Homo sapiens: glycine N-acyltransferase (EC 2.3.1.13), GLYAT (Q6IB77). Source: Purification to homogeneity of mitochondrial acyl coa:glycine n-acyltransferase from human liver (PMID 7802672).
  forward direction; tissue liver; rate law Michaelis-Menten; pH 8; concentration(Glycine) 0.2 M, Km(3-Methylbutanoyl-CoA) 0.124 M, Vmax 0.0001273 mol s^-1 g^-1
Ovis aries: glycine N-acyltransferase (EC 2.3.1.13). Source: Purification to homogeneity of mitochondrial acyl coa:glycine n-acyltransferase from human liver (PMID 7802672).
  forward direction; tissue liver; rate law Michaelis-Menten; pH 8; concentration(Glycine) 0.2 M, Km(3-Methylbutanoyl-CoA) 0.0733 M, Vmax 0.0002383 mol s^-1 g^-1

Reaction: Glycine + 3-Methylbutanoyl-CoA <-> Coenzyme A + N-Isovalerylglycine (SABIO-RK)
MetaNetX Reaction: MNXR103670